Curated chemical-gene interactions, Comparative Toxicogenomics Database
Organism: Mus musculus

The compound results in increased expression of mRNA:
- Anxa2, Ccng1, Ddit3, Dnaja2, Ephx1, Fabp4, Ftl1, Hint1, Hsd17b4, Hsp90ab1, Hspa1a, Idh3b, Ptpmt1, Rbp4, Slc25a26, Sod1, Spp1, Timp3, Tubb5 (PMID 22016648)

The compound results in decreased expression of mRNA:
- Gstp2, Odc1, Pcna (PMID 22016648)

Interactions in context:
- caffeic acid phenethyl ester inhibits the reaction [CYP2E1 protein results in increased hydroxylation of the compound] (PMID 18436364)
- Changkil inhibits the reaction [CYP2E1 protein results in increased hydroxylation of the compound] (PMID 18291569)
- CYP2E1 protein results in increased hydroxylation of the compound (PMID 18038910, 18291569, 18436364)
- puerarin inhibits the reaction [CYP2E1 protein results in increased hydroxylation of the compound] (PMID 18038910)

Effects on cell and tissue processes:
- [bisphenol F affects amine metabolic process] which results in decreased abundance of the compound, in Liver (PMID 38685157)
- [4-nitrophenol results in increased NADPH oxidation] which results in increased hydroxylation of the compound, in Microsomes, Liver (PMID 22499231)
- [Acetone results in increased NADPH oxidation] which results in increased hydroxylation of the compound, in Microsomes, Liver (PMID 22499231)
- [Plant Preparations results in increased NADPH oxidation] which results in increased hydroxylation of the compound, in Microsomes, Liver (PMID 22499231)
- the compound results in decreased ovarian follicle development, in Ovary (PMID 26732887)

Compound: aniline (MeSH C023650)
